Curated chemical-gene interactions, Comparative Toxicogenomics Database
Organism: Oryzias latipes

The compound results in decreased activity of protein:
- CYP19A1B (PMID 16581536)

The compound results in decreased expression of mRNA:
- CYP19A1B (PMID 16581536)

Interactions in context:
- the compound inhibits the reaction [o,p'-DDT results in increased activity of CYP19A1B protein] (PMID 16581536)

Compound: tributyltin (MeSH C011559)
